Relations of Homo sapiens CYP2A13 in KEGG, through Pathway Commons
The pairs below are inferred automatically from reactions and complexes. Any citations are for those, not for the pair itself.

CYP2A13 catalyses a step that follows the step catalysed by AOX1.